SynGO synapse annotation of Ncs1
Organism: Rattus norvegicus
Type: Gene Ontology causal activity model
Rationale: The paper studies the effect of NCS-1 overexpression in continental rat hippocampal neuron culture. Double patch clamp experiments in paired neurons allow the comparison between presynaptic-transfected and presynaptic-non-transfected neurons. The paper essentially shows that presynaptic overexpression of NCS-1 leads to a switch to activity-dependent facilitation, from the otherwise observed depression in such cultures. Figure 1 demonstrates that in paired recordings from reciprocally connected neurons depression is seen in non-transfected presynaptic neurons whereas facilitation is seen at NCS-1 presynapticly transfected synapses. Figure 2 shows that even though the initial EPSC amplitudes are similar between controls and NCS-1-expressing neurons (Figure 2d), facilitation in seen in NCS-1-transfected synapses and depression in controls. This suggests that the effect of overexpression is on activity-dependent, rather than on basal transmitter release. Figure 4 shows that in NCS-1-transfected synapses continues facilitation is seen during high frequency stimulus trains. 20/01/2021 Dnyanada: P62168 (NCS1_RAT) was chosen on the basis of the biological system in which the experiment was conducted as the species of the overexpressed NCS-1 construct could not be retrieved.. Experimental description: Primary cell cultures: Rat hippocampal neurons were cultured as previously described41 with slight modifications 7/6/2017 Pim - Species of the NCS-1 overexpression construct is not mentioned in the paper. Species information requested at Prof. Schweizer ([e-mail address], d.d. 7/6/2017).

Annotated activities:
1. activity of Ncs1 [cell-based assay, over expression analysis, patch-clamp recording: PMID 12947410]
   part of: regulation of synaptic vesicle exocytosis (occurs in glutamatergic synapse (part of hippocampal formation)) [PMID 12947410]

Gene products: Ncs1